MNXR195962: R06714

Reaction: Tetracenomycin X = tetracenomycin A2
Not balanced or not checked.
Compounds:
- Tetracenomycin X (MNXM1372102; seedM:cpd09133), C24H22O11, charge 0, SMILES COC(=O)C1=C(OC)C=C2C=C3C(=O)[C@@]4(O)C(=O)C(OC)CC(=O)[C@@]4(OC)C(=O)C3=C(O)C2=C1C
- tetracenomycin A2 (MNXM5942; chebi:32197), C23H18O8, charge 0, SMILES COC(=O)C1=C(OC)C=C2C=C3C(=O)C4=C(C(=O)C3=C(O)C2=C1C)C(O)=CC(OC)=C4

The same reaction in each source database:
- ModelSEED rxn04546 (R06714): Tetracenomycin A2 = Tetracenomycin X
